# SLC25A22
Organism: Homo sapiens
Protein name: Mitochondrial glutamate carrier 1

Ligands in cell-cell communication lists:
- Cyclic GMP: listed by MetaLinksDB; metabolite activation; score 900
- Guanosine triphosphate: listed by MetaLinksDB; metabolite activation; score 900